BML-275
Homo sapiens, Comparative Toxicogenomics Database, MeSH C579800

Interactions in context:
- BML-275 inhibits the reaction [SIRT3 protein results in increased expression of ATG16L1 protein] (PMID 40009568)
- BML-275 inhibits the reaction [SIRT3 protein results in increased lipidation of MAP1LC3B protein] (PMID 40009568)

Effects on cell and tissue processes:
- BML-275 inhibits the reaction [Quercetin results in decreased cellular metabolic process], in Tongue, Cell Line, Tumor (PMID 40009568)
- BML-275 inhibits the reaction [SIRT3 protein results in decreased cellular metabolic process], in Tongue, Cell Line, Tumor (PMID 40009568)
- BML-275 inhibits the reaction [[Quercetin results in increased lipid oxidation] which results in increased abundance of Malondialdehyde], in Tongue, Cell Line, Tumor (PMID 40009568)
- BML-275 inhibits the reaction [[SIRT3 protein results in increased lipid oxidation] which results in increased abundance of Malondialdehyde], in Tongue, Cell Line, Tumor (PMID 40009568)
- BML-275 inhibits the reaction [[Quercetin results in increased reactive oxygen species metabolic process] which results in increased abundance of Reactive Oxygen Species], in Tongue, Cell Line, Tumor (PMID 40009568)
- BML-275 inhibits the reaction [[SIRT3 protein results in increased reactive oxygen species metabolic process] which results in increased abundance of Reactive Oxygen Species], in Tongue, Cell Line, Tumor (PMID 40009568)
